Organism: Helicobacter pylori (strain J99 / ATCC 700824) (Campylobacter pylori J99)

Sub-pathway: protoheme from protoporphyrin-IX
Step 1 of 1: Ferrochelatase, gene hemH (jhp_1005), UniProt Q9ZKD4, EC 4.98.1.1
  heme b + 2 H(+) = protoporphyrin IX + Fe(2+) [RHEA:22584]
  Location: Cytoplasm
  Function: Catalyzes the ferrous insertion into protoporphyrin IX.
  Evidence for the pathway: by sequence model

Pathway: protoheme biosynthesis (porphyrin-containing compound metabolism) in Helicobacter pylori (strain J99 / ATCC 700824) (Campylobacter pylori J99).
